Protein interaction pathway analysis in metastasis
Proteomics of Sentinel Lymph Nodes in Early Breast Cancer for Identification of Thymidylate Synthase as a Potential Biomarker to Flag Metastasis: A Preliminary Study. Sheetal Pathania, et al. Cancer Manag Res. 2020;12:4841-4854. PMC7320752, F6

Automatic matches of the figure's words to Homo sapiens gene names (unchecked): AKT3, WNT4, MCM7, POLA2, FGFR1, SUMO2, ADSL, WNT11, DLL1, PLS3, LRP6, SUMO3, WDR45B, SAE1, WNT8A, FGF23, ZFYVE19, HEYL, FGF5, KRAS, MCM3, FGF19, PKIG, FGF22, LIMS1, SUMO1, PPAT, REXO2, SBDS, NCOA1, FZR1, MCM10, STMN1, JUN, GSK3B, UBE2B, RPS6KB2, FGF7, TFDP1, FGF8, WNT10B, ESR2, BRAF, DVL3, WNT9A, CCNE2, DVL1, RPS6KB1, PHGDH, MTOR, TCF7, WNT10A, LEF1, PRIM1, ORC6, WNT6, WNT7A, FGF21, ARHGEF35, BAX, MYC, FGF1, FGF4, PIK3CB, MCM4, MCL1, HRAS, BAK1, UNK, NOTCH1, WNT9B, IGF1R, PTEN, LRP5, PROSER2, ATP6V1E1, PDCD6, WNT3, DCTD, WNT3A, KIT, SHC1, TNFSF11, POC1B, FZD7, SHC2, NOTCH4, NRAS, UBXN7, IGBP1, FRAT2, HES5, FGF2, RTN1, RPGRIP1L, UPF2, DTYMK, PGR, FGF18, UBE2K, MCM8, FZD10, TNIK, MAP2K1, CTNNB1, ORC3, EGFR, ERBB2, ZRANB2, POLE, NOTCH2, FZD8, HES1, SHC3, INSL4, ORC2, ATP6V1C1, UBQLN4, PIK3R2, SOS1, DLL3, CDKN1A, FGF6, PIK3R1, HEY2, WNT5A, BRCA1, DLL4, DCK, WNT5B, AGTR1, FGF10, AXIN1, PGAM1, WNT8B, NOTCH3, CSNK1A1, ITGA4, ILF3, GRB2, DBF4, WNT1, JAG1, FGF9, CCND1, MCM6, MCM2, TCF7L2, VCAM1, JAG2, FRAT1, PSMA5, AHCYL1, MCM5, MAPK3, MAK, NFKB2, ORC4, CDK4, ORC5, WNT7B, EGF, FGF16, IGF1, NCOA3, SP1, PIK3CD, CDK2, GOT1, DVL2, RB1, DDB2, E2F1, KSR1, RAF1, ARAF, E2F2, DUT, FLT4, TXNDC17, UBE2C, FGF20, TCF7L1, FGF17, CDC7, PRIM2, TP53, AKT1, FGF3, ATIC, SOS2, VPS4B, MAPK14, UFC1, MAPK1, FOS, SH3GL2, WNT2, POLE2, ZFYVE21, SHC4, CDK6, BRCA2, MAP2K2, APC, FZD5, POC5, UBE2A, ESR1, EIF5A, WNT16, PIK3CA, E2F3, UBE2M, WDR1
